Set: WRKY_TRANSCRIPTION_FACTOR_SUPERFAMILY_GROUP_I
Species: Arabidopsis thaliana
Database: PlantGSEA
Description: WRKY Transcription Factor Superfamily ,Group I
Collection: other

Genes (15):
TTG2 WRKY34 ZAP1 WRKY45 WRKY4 WRKY10 WRKY2 WRKY33 WRKY3 WRKY20 WRKY58 WRKY32 WRKY19 WRKY26 WRKY25
